Enzyme: SSH1
Organism: Homo sapiens
Modification: phosphorylation
Protein name: Protein phosphatase Slingshot homolog 1

Substrates and sites (the sources may list a subunit or partner of the modifying enzyme):
CFL1: Ser3 [NCI-PID, SIGNOR; PMID 14531860, 16230460]
CORO1B: Ser2 [SIGNOR; PMID 17350576]